A compound

## Properties
Formula: C5H5N5O
Exact mass: 151.0494
Mol weight: 151.13

## Reactions
Adenine + NAD+ + H2O <=> this compound + NADH + H+ (R12987, EC 1.17.1.4)
this compound + NAD+ + H2O <=> 2,8-Dihydroxyadenine + NADH + H+ (R12988, EC 1.17.1.4)
Adenine + H2O + Oxygen <=> this compound + Hydrogen peroxide (R12989, EC 1.17.3.2)
this compound + H2O + Oxygen <=> 2,8-Dihydroxyadenine + Hydrogen peroxide (R12990, EC 1.17.3.2)

## Pathways
Purine metabolism (map00230)

This compound is 8-Hydroxyadenine.
KEGG compound C22499
Also called: 7,8-Dihydro-8-oxoadenine

## Cross-references
CAS: 21149-26-8
PubChem: 497619858
